methylglyoxal synthase
EC 4.2.3.3
Class: Lyases > Carbon-oxygen lyases > Acting on phosphates
Systematic name: glycerone-phosphate phosphate-lyase (methylglyoxal-forming)
Also called: methylglyoxal synthetase; glycerone-phosphate phospho-lyase

Reaction
* glycerone phosphate = 2-oxopropanal + phosphate

Reactions in KEGG
* Glycerone phosphate <=> Methylglyoxal + Orthophosphate (R01016)

Substrates
* glycerone phosphate

Products
* 2-oxopropanal; phosphate

Pathways
* Propanoate metabolism (map00640)
* Metabolic pathways (map01100)
* Microbial metabolism in diverse environments (map01120)

Comment
* Does not act on D-glyceraldehyde 3-phosphate.

Orthologs
* methylglyoxal synthase (mgsA, K01734): E. coli mgsA

History
* EC 4.2.3.3 created 1972 as EC 4.2.99.11, transferred 2000 to EC 4.2.3.3

References
* Cooper RA and Anderson A. The formation and catabolism of methylglyoxal during glycolysis in Escherichia coli. FEBS Lett 11:273-276 (1970) PMID:11945504
* Hopper DJ and Cooper RA. The regulation of Escherichia coli methylglyoxal synthase; a new control site in glycolysis? FEBS Lett 13:213-216 (1971) PMID:11945670
* Ray S and Ray M. Isolation of methylglyoxal synthase from goat liver. J Biol Chem 256:6230-3 (1981) PMID:7240200
